A lipid-related gene of Rattus norvegicus (LIPID MAPS Proteome Database).

Summary: plays a role in fatty acid metabolism [RGD, Feb 2006]
Similarity: Belongs to the acyl-CoA oxidase family
KEGG pathways: Metabolic pathways; Peroxisome; PPAR signaling pathway; Primary bile acid biosynthesis
BioCyc pathways: bile acid biosynthesis, neutral pathway
Reactome pathways: Beta-oxidation of pristanoyl-CoA; Bile acid and bile salt metabolism; Metabolism; Metabolism of lipids and lipoproteins; Peroxisomal lipid metabolism; Synthesis of bile acids and bile salts; Synthesis of bile acids and bile salts via 7alpha-hydroxycholesterol
GO function: acyl-CoA dehydrogenase activity (IEA); acyl-CoA oxidase activity (IEA); flavin adenine dinucleotide binding (IEA)
GO process: fatty acid beta-oxidation (IEA)
GO component: peroxisome (IEA)
Domains: Acyl-CoA dehydrogenase/oxidase C-terminal; Acyl-CoA dehydrogenase/oxidase, N-terminal; Acyl-CoA dehydrogenase/oxidase, N-terminal and middle domain; Acyl-CoA oxidase; Acyl-CoA oxidase, C-terminal; Acyl-CoA oxidase/dehydrogenase, central domain; Acyl-coenzyme A oxidase, N-terminal

Together, these records describe Acox2, acyl-CoA oxidase 2, branched chain (Rattus norvegicus).